Pathway: pyruvate fermentation to lactate
Organism: Bacillus licheniformis (strain ATCC 14580 / DSM 13 / JCM 2505 / CCUG 7422 / NBRC 12200 / NCIMB 9375 / NCTC 10341 / NRRL NRS-1264 / Gibson 46)

Class: Fermentation

Sub-pathway: (S)-lactate from pyruvate
Step 1 of 1: L-lactate dehydrogenase, gene ldh (BLi00366), UniProt Q65NP0, EC 1.1.1.27
  (S)-lactate + NAD(+) = pyruvate + NADH + H(+) [RHEA:23444]
  Regulation: Allosterically activated by fructose 1,6-bisphosphate (FBP).
  Location: Cytoplasm
  Evidence for the pathway: by sequence model
